Doxycycline
Rattus norvegicus, Comparative Toxicogenomics Database, MeSH D004318

Doxycycline results in decreased expression of mRNA:
- Abcb11, Abcb4, Abcc3, Abcc4, Slc10a1, Slco1a1 (PMID 27765674)

Doxycycline results in increased expression of protein:
- Gap43, Nefh, Syn1 (PMID 33798505)

Doxycycline results in decreased activity of protein:
- Mmp2, Mmp9 (PMID 20837116)

Doxycycline results in increased expression of mRNA:
- Abcg5 (PMID 27765674)

Doxycycline results in increased phosphorylation of protein:
- Ntrk1 (PMID 33798505)

Interactions in context:
- Doxycycline inhibits the reaction [angiotensin I (1-7) results in increased activity of MMP2 protein] (PMID 20837116)
- Doxycycline inhibits the reaction [Lead results in increased expression of and results in increased activity of MMP2 protein] (PMID 18836702)
- Doxycycline inhibits the reaction [angiotensin I (1-7) results in increased activity of MMP9 protein] (PMID 20837116)

Effects on cell and tissue processes:
- 2-(4-morpholinyl)-8-phenyl-4H-1-benzopyran-4-one inhibits the reaction [Doxycycline results in increased neuron projection development], in PC12 Cells (PMID 33798505)
- Doxycycline results in increased neuron projection development, in PC12 Cells (PMID 33798505)
- staurosporine aglycone inhibits the reaction [Doxycycline results in increased neuron projection development], in PC12 Cells (PMID 33798505)
- U 0126 inhibits the reaction [Doxycycline results in increased neuron projection development], in PC12 Cells (PMID 33798505)
- Doxycycline affects spermatogenesis, in Testis (PMID 7861548)
